Carnitine Degradation

ModelSEED biochemistry holds 23 reactions in this class.

Broader classes: Amine and Polyamine Degradation; Degradation/Utilization/Assimilation

Pathways whose reactions all fall in this class (6):
- D-carnitine degradation I (4 reactions)
- D-carnitine degradation II (6 reactions)
- L-carnitine degradation I (5 reactions)
- L-carnitine degradation II (5 reactions)
- L-carnitine degradation III (11 reactions)
- L-malate degradation II (1 reactions)